MNXR146193: D-ribulose 5-phosphate,D-glyceraldehyde 3-phosphate pyridoxal 5'-phosphate-lyase

Reaction: D-glyceraldehyde 3-phosphate (MNXM1372045) + D-ribulose 5-phosphate (MNXM145) + L-glutamine (MNXM37) = pyridoxal 5'-phosphate (MNXM161) + H(+) (MNXM1) + L-glutamate (MNXM741173) + phosphate (MNXM9) + 3 H2O (WATER)
Mass and charge balanced.
Compounds:
- D-glyceraldehyde 3-phosphate (MNXM1372045; chebi:59776), C3H5O6P, charge -2, SMILES O=C[C@H](O)COP(=O)([O-])[O-]
- D-ribulose 5-phosphate (MNXM145; chebi:58121), C5H9O8P, charge -2, SMILES O=C(CO)[C@H](O)[C@H](O)COP(=O)([O-])[O-]
- L-glutamine (MNXM37; chebi:58359), C5H10N2O3, charge 0, SMILES NC(=O)CC[C@H]([NH3+])C(=O)[O-]
- pyridoxal 5'-phosphate (MNXM161; chebi:597326), C8H8NO6P, charge -2, SMILES CC1=C(O)C(C=O)=C(COP(=O)([O-])[O-])C=N1
- H(+) (MNXM1; mnx:PROTON), H, charge 1, SMILES [H+]
- L-glutamate (MNXM741173; chebi:29985), C5H8NO4, charge -1, SMILES [NH3+][C@@H](CCC(=O)[O-])C(=O)[O-]
- phosphate (MNXM9; chebi:43474), HO4P, charge -2, SMILES [H]OP(=O)([O-])[O-]
- H2O (WATER; mnx:WATER), H2O, charge 0, SMILES [H]O[H]
EC numbers: 4.3.3.6 (pyridoxal 5'-phosphate synthase (glutamine hydrolyzing))

The same reaction in each source database:
- KEGG R07456 (D-ribulose 5-phosphate,D-glyceraldehyde 3-phosphate pyridoxal 5'-phosphate-lyase): D-Glyceraldehyde 3-phosphate + D-Ribulose 5-phosphate + L-Glutamine <=> Pyridoxal phosphate + L-Glutamate + Orthophosphate + 3 H2O
- ModelSEED rxn05144 (Pyridoxal 5-phosphate synthase; D-ribulose 5-phosphate,D-glyceraldehyde 3-phosphate pyridoxal 5'-phosphate-lyase; R_PYDXS): L-Glutamine + Glyceraldehyde3-phosphate + D-Ribulose5-phosphate = 3 H2O + Phosphate + Pyridoxal phosphate + L-Glutamate + H+
- VMH PLPS: D-ribulose 5-phosphate(2-) + L-glutamine + Glyceraldehyde 3-phosphate => h + 3 Water + hydrogenphosphate + L-glutamate + Pyridoxal 5-phosphate
- VMH PYDXS: D-ribulose 5-phosphate(2-) + L-glutamine + Glyceraldehyde 3-phosphate => h + 3 Water + hydrogenphosphate + L-glutamate + Pyridoxal 5-phosphate
